# NrdR regulon

Organism: Geobacter sp. M21
Source: RegPrecise 3
Regulator type: Transcription factor
Regulation mode: repressor
Size: 1 genes in 1 operons
Method: comparative genomics reconstruction; positions are relative to the first gene's start codon

Regulated operons:
Operon nrdJ
  Sites: GTCATACATCTTGTGG at -98 (score 4.4); CCACTAAATGTGGTGT at -67 (score 4.8)
  nrdJ (GM21_3073): Ribonucleotide reductase of class II (coenzyme B12-dependent) (EC 1.17.4.1)

Biological process: Deoxyribonucleotide biosynthesis
Effector: Deoxyribonucleotides
Regulator family: NrdR
Regulator locus tag: GM21_1225
Regulog: NrdR - Desulfuromonadales
